Pathway: protein lipoylation via endogenous pathway
Organism: Pseudomonas putida (strain GB-1)

Class: Protein modification

Sub-pathway: protein N(6)-(lipoyl)lysine from octanoyl-[acyl-carrier-protein]
Step 1 of 2: Octanoyltransferase, gene lipB (PputGB1_4854), UniProt B0KJX5, EC 2.3.1.181
  octanoyl-[ACP] + L-lysyl-[protein] = N(6)-octanoyl-L-lysyl-[protein] + holo-[ACP] + H(+) [RHEA:17665]
  Location: Cytoplasm
  Function: Catalyzes the transfer of endogenously produced octanoic acid from octanoyl-acyl-carrier-protein onto the lipoyl domains of lipoate-dependent enzymes. Lipoyl-ACP can also act as a substrate although octanoyl-ACP is likely to be the physiological substrate.
  Evidence for the pathway: by sequence model
